Compound: Diacylglyceryl-2-aminoethylphosphonate
KEGG compound C05675
Also called: Diacylglycerophosphonoethanolamine

Properties:
* Formula: C7H12NO7PR2

Reactions:
* CMP-2-aminoethylphosphonate + 1,2-Diacyl-sn-glycerol <=> CMP + Diacylglyceryl-2-aminoethylphosphonate (R04920, EC 2.7.8.1)
* Diacylglyceryl-2-aminoethylphosphonate <=> Diacylglyceryl-N-trimethyl-2-aminoethylphosphonate (R04923)

Pathways:
* Phosphonate and phosphinate metabolism (map00440)
* Metabolic pathways (map01100)

Classification:
* Lipids > GP  Glycerophospholipids > GP17 Glycerophosphonoethanolamines > GP1701 Diacylglycerophosphonoethanolamines

Comment:
* Generic compound in reaction hierarchy

Cross-references:
* PubChem: 7982
